Peptidoglycan recycling in Prochlorococcus marinus (strain NATL2A)

Class: Cell wall biogenesis

Member: Anhydro-N-acetylmuramic acid kinase, gene anmK (PMN2A_1450), UniProt Q46HU0, EC 2.7.1.170
  1,6-anhydro-N-acetyl-beta-muramate + ATP + H2O = N-acetyl-D-muramate 6-phosphate + ADP + H(+) [RHEA:24952]
  Function: Catalyzes the specific phosphorylation of 1,6-anhydro-N-acetylmuramic acid (anhMurNAc) with the simultaneous cleavage of the 1,6-anhydro ring, generating MurNAc-6-P. Is required for the utilization of anhMurNAc either imported from the medium or derived from its own cell wall murein, and thus plays a role in cell wall recycling.
  Evidence for the pathway: by sequence model
